Text mining of the figure suggests these Mus musculus genes: Atf6, Eif2a, Atf4, Il1

Caption: The impact of coronavirus infection on innate immune responses. Phosphorylation of eIF2α is triggered by the PKR/PERK pathway and leads to reduced IκB synthesis. Activated IRE1 binds to TRAF2 and activates NF-κB, which causes the production of INFI and pro-inflammatory cytokines. Activated JNK and MAP kinases p38 at the downstream of ER stress responses also up-regulate cytokine production. eIF2: eukaryotic initiation factor 2; PERK: protein kinase R (PKR)-like ER kinase; IRE1: inositol-requiring enzymes; TRAF2: TNF receptor-associated factor 2; XBP1: X-box binding protein; ATF6, 4: activating transcription factor 6, 4; GRP78: glucose-regulated protein 78; IFN: interferon; TLR: toll-like receptor; RIG-1: retinoic acid-inducible gene-I-like receptor; NLR: nucleotide-binding oligomerization domain (NOD)-like receptor; GADD34: growth arrest and DNA damage inducible protein 34.
Paper: Autophagy, Unfolded Protein Response, and Neuropilin-1 Cross-Talk in SARS-CoV-2 Infection: What Can Be Learned from Other Coronaviruses. Morvarid Siri, et al. Int J Mol Sci. 2021 Jun;22(11):5992. PMC8199451, F4
Pathway figure: Autophagy, Unfolded Protein Response, and Neuropilin-1 Cross-Talk in SARS-CoV-2 Infection: What Can Be Learned from Other Coronaviruses
